# PPM1E (protein phosphatase, Mg2+/Mn2+ dependent 1E)

Organism: Homo sapiens
Source: DEPOD

Protein substrates and sites (2):
- CAMK4 (calcium/calmodulin dependent protein kinase IV): (in vitro); PMID 11726284
- PAK1 (p21 (RAC1) activated kinase 1): (in vivo); PMID 11864573
